MNXR151961: Delta(24(24(1)))-sterol reductase

Reaction: H(+) + 24-methylenecholesterol + NADPH = 24-epicampesterol + NADP(+)
Mass and charge balanced.
Compounds:
- H(+) (MNXM1; mnx:PROTON), H, charge 1, SMILES [H+]
- 24-methylenecholesterol (MNXM734746; chebi:19812), C28H46O, charge 0, SMILES C=C(CC[C@@H](C)[C@H]1CC[C@H]2[C@@H]3CC=C4C[C@@H](O)CC[C@]4(C)[C@H]3CC[C@]12C)C(C)C
- NADPH (MNXM738702; chebi:57783), C21H26N7O17P3, charge -4, SMILES NC(=O)C1=CN([C@@H]2O[C@H](COP(=O)([O-])OP(=O)([O-])OC[C@H]3O[C@@H](N4C=NC5=C4N=CN=C5N)[C@H](OP(=O)([O-])[O-])[C@@H]3O)[C@@H](O)[C@H]2O)C=CC1
- 24-epicampesterol (MNXM35629; chebi:19809), C28H48O, charge 0, SMILES CC(C)[C@@H](C)CC[C@@H](C)[C@H]1CC[C@H]2[C@@H]3CC=C4C[C@@H](O)CC[C@]4(C)[C@H]3CC[C@]12C
- NADP(+) (MNXM5; chebi:58349), C21H25N7O17P3, charge -3, SMILES NC(=O)C1=CC=C[N+]([C@@H]2O[C@H](COP(=O)([O-])OP(=O)([O-])OC[C@H]3O[C@@H](N4C=NC5=C4N=CN=C5N)[C@H](OP(=O)([O-])[O-])[C@@H]3O)[C@@H](O)[C@H]2O)=C1
EC numbers: 1.3.1.-; 1.3.1.71 (Delta(24(24(1)))-sterol reductase)

The same reaction in each source database:
- KEGG R11096: 24-Methylenecholesterol + NADPH + H+ <=> 24-epi-Campesterol + NADP+
- MetaCyc RXN-22207: 24-epi-campesterol + NADP+ <= chalinasterol + NADPH + H+
